MNXR96146: Alpha-Tocopherol (Vit. E) transport

Reaction: (+)-alpha-tocopherol [side 1] = (+)-alpha-tocopherol [side 2]
Mass and charge balanced. Transport between compartments.
Compounds:
- (+)-alpha-tocopherol (MNXM2741; chebi:18145), C29H50O2, charge 0, SMILES CC1=C(O)C(C)=C2CC[C@@](C)(CCC[C@H](C)CCC[C@H](C)CCCC(C)C)OC2=C1C

The same reaction in each source database:
- BiGG AVITE1t (Alpha-Tocopherol (Vit. E) transport): Alpha-Tocopherol [cytosol] = Alpha-Tocopherol [extracellular]
- BiGG DM_avite1_c (Alpha-Tocopherol demand): Alpha-Tocopherol [model boundary] = Alpha-Tocopherol [cytosol]
- BiGG EX_avite1_e (Alpha-Tocopherol exchange): Alpha-Tocopherol [model boundary] = Alpha-Tocopherol [extracellular]
- Rhea 71507: (+)-alpha-tocopherol(out) = (+)-alpha-tocopherol(in)
- ModelSEED rxn31770 (TR_met124_c_p): Vitamin E [inside] = Vitamin E [outside]
- VMH AVITE1t: (+)-alpha-tocopherol [extracellular] => (+)-alpha-tocopherol [cytosol]
- VMH HMR_6475: (+)-alpha-tocopherol [cytosol] => (+)-alpha-tocopherol [endoplasmic reticulum]
